RHEA:42788: 23S rRNA (cytidine(2498)-2'-O)-methyltransferase

Enzyme classification: EC 2.1.1.186, 23S rRNA (cytidine(2498)-2'-O)-methyltransferase
Equation: cytidine(2498) in 23S rRNA + S-adenosyl-L-methionine = 2'-O-methylcytidine(2498) in 23S rRNA + S-adenosyl-L-homocysteine + H(+)
Participants:
- cytidine(2498) in 23S rRNA: GENERIC:10244; reactive part CMP residue (CHEBI:82748, position 2498)
- S-adenosyl-L-methionine [S-adenosyl-L-methionine zwitterion]: CHEBI:59789; formula C15H23N6O5S, charge 1; SMILES C[S+](CC[C@H]([NH3+])C(=O)[O-])C[C@H]1O[C@@H](n2cnc3c(N)ncnc32)[C@H](O)[C@@H]1O
- 2'-O-methylcytidine(2498) in 23S rRNA: GENERIC:10245; reactive part 2'-O-methylcytidine 5'-phosphate residue (CHEBI:74495, position 2498)
- S-adenosyl-L-homocysteine [S-adenosyl-L-homocysteine zwitterion]: CHEBI:57856; formula C14H20N6O5S, charge 0; SMILES Nc1ncnc2c1ncn2[C@@H]1O[C@H](CSCC[C@H]([NH3+])C(=O)[O-])[C@@H](O)[C@H]1O
- H(+) [hydron]: CHEBI:15378; formula H, charge 1; SMILES [H+]
Reaction SMILES (left to right): *O[C@H]1[C@@H](O)[C@H](N2C=CC(N)=NC2=O)O[C@@H]1COP(*)(=O)[O-].C[S+](CC[C@H]([NH3+])C(=O)[O-])C[C@H]1O[C@@H](N2C=NC3=C2N=CN=C3N)[C@H](O)[C@@H]1O>>*O[C@H]1[C@@H](OC)[C@H](N2C=CC(N)=NC2=O)O[C@@H]1COP(*)(=O)[O-].NC1=NC=NC2=C1N=CN2[C@@H]1O[C@H](CSCC[C@H]([NH3+])C(=O)[O-])[C@@H](O)[C@H]1O.[H+]
Status: approved, chemically balanced.
Gene Ontology function: GO:0062105 RNA 2'-O-methyltransferase activity
Cross-references: EcoCyc RXN-11589; MetaCyc RXN-11589
Specific form of: a ribonucleotide in rRNA + S-adenosyl-L-methionine = a 2'-O-methylribonucleotide in rRNA + S-adenosyl-L-homocysteine + H(+) (RHEA:48628)

Enzymes curated in Swiss-Prot (170 proteins, 170 organisms):
- Escherichia coli (strain K12): rlmM, Ribosomal RNA large subunit methyltransferase M (P0ADR6; experimental; PMID:19400805, PMID:22923526)
- Actinobacillus pleuropneumoniae serotype 3 (strain JL03): rlmM, Ribosomal RNA large subunit methyltransferase M (B0BNW7; by sequence model)
- Actinobacillus pleuropneumoniae serotype 5b (strain L20): rlmM, Ribosomal RNA large subunit methyltransferase M (A3N049; by sequence model)
- Actinobacillus pleuropneumoniae serotype 7 (strain AP76): rlmM, Ribosomal RNA large subunit methyltransferase M (B3H1B0; by sequence model)
- Actinobacillus succinogenes (strain ATCC 55618 / DSM 22257 / CCUG 43843 / 130Z): rlmM, Ribosomal RNA large subunit methyltransferase M (A6VQ01; by sequence model)
- Aeromonas hydrophila subsp. hydrophila (strain ATCC 7966 / DSM 30187 / BCRC 13018 / CCUG 14551 / JCM 1027 / KCTC 2358 / NCIMB 9240 / NCTC 8049): rlmM, Ribosomal RNA large subunit methyltransferase M (A0KHE0; by sequence model)
- Aeromonas salmonicida (strain A449): rlmM, Ribosomal RNA large subunit methyltransferase M (A4SQK6; by sequence model)
- Aggregatibacter aphrophilus (strain NJ8700) (Haemophilus aphrophilus): rlmM, Ribosomal RNA large subunit methyltransferase M (C6ANQ9; by sequence model)
- Alcanivorax borkumensis (strain ATCC 700651 / DSM 11573 / NCIMB 13689 / SK2): rlmM, Ribosomal RNA large subunit methyltransferase M (Q0VP88)
- Aliivibrio fischeri (strain ATCC 700601 / ES114) (Vibrio fischeri): rlmM, Ribosomal RNA large subunit methyltransferase M (Q5E7A8; by sequence model)
- Aliivibrio fischeri (strain MJ11) (Vibrio fischeri): rlmM, Ribosomal RNA large subunit methyltransferase M (B5FAT6; by sequence model)
- Aliivibrio salmonicida (strain LFI1238) (Vibrio salmonicida (strain LFI1238)): rlmM, Ribosomal RNA large subunit methyltransferase M (B6EGG2; by sequence model)
- Alkalilimnicola ehrlichii (strain ATCC BAA-1101 / DSM 17681 / MLHE-1): rlmM, Ribosomal RNA large subunit methyltransferase M (Q0A8J8; by sequence model)
- Alteromonas mediterranea (strain DSM 17117 / CIP 110805 / LMG 28347 / Deep ecotype): rlmM, Ribosomal RNA large subunit methyltransferase M (B4RSU6; by sequence model)
- Aromatoleum aromaticum (strain DSM 19018 / LMG 30748 / EbN1) (Azoarcus sp. (strain EbN1)): rlmM, Ribosomal RNA large subunit methyltransferase M (Q5P1Y4; by sequence model)
- Azoarcus olearius: rlmM, Ribosomal RNA large subunit methyltransferase M (A1K471; by sequence model)
- Azotobacter vinelandii (strain DJ / ATCC BAA-1303): rlmM, Ribosomal RNA large subunit methyltransferase M (C1DEM7; by sequence model)
- Cellvibrio japonicus (strain Ueda107) (Pseudomonas fluorescens subsp. cellulosa): rlmM, Ribosomal RNA large subunit methyltransferase M (B3PKB3; by sequence model)
- Chromohalobacter israelensis (strain ATCC BAA-138 / DSM 3043 / CIP 106854 / NCIMB 13768 / 1H11) (Chromohalobacter salexigens): rlmM, Ribosomal RNA large subunit methyltransferase M (Q1QUU9; by sequence model)
- Citrobacter koseri (strain ATCC BAA-895 / CDC 4225-83 / SGSC4696): rlmM, Ribosomal RNA large subunit methyltransferase M (A8AP21; by sequence model)
- Colwellia psychrerythraea (strain 34H / ATCC BAA-681) (Vibrio psychroerythus): rlmM, Ribosomal RNA large subunit methyltransferase M (Q47YA5; by sequence model)
- Cronobacter sakazakii (strain ATCC BAA-894) (Enterobacter sakazakii): rlmM, Ribosomal RNA large subunit methyltransferase M (A7MR02; by sequence model)
- Dickeya chrysanthemi (strain Ech1591) (Dickeya zeae (strain Ech1591)): rlmM, Ribosomal RNA large subunit methyltransferase M (C6CEU3; by sequence model)
- Ectopseudomonas mendocina (strain ymp) (Pseudomonas mendocina): rlmM, Ribosomal RNA large subunit methyltransferase M (A4XTK0; by sequence model)
- Edwardsiella ictaluri (strain 93-146): rlmM, Ribosomal RNA large subunit methyltransferase M (C5BHA4; by sequence model)
- Enterobacter sp. (strain 638): rlmM, Ribosomal RNA large subunit methyltransferase M (A4WDY6; by sequence model)
- Erwinia tasmaniensis (strain DSM 17950 / CFBP 7177 / CIP 109463 / NCPPB 4357 / Et1/99): rlmM, Ribosomal RNA large subunit methyltransferase M (B2VFX4; by sequence model)
- Escherichia coli (strain 55989 / EAEC): rlmM, Ribosomal RNA large subunit methyltransferase M (B7LEY3; by sequence model)
- Escherichia coli (strain ATCC 8739 / DSM 1576 / NBRC 3972 / NCIMB 8545 / WDCM 00012 / Crooks): rlmM, Ribosomal RNA large subunit methyltransferase M (B1IU35; by sequence model)
- Escherichia coli (strain B / BL21-DE3): rlmM, Ribosomal RNA large subunit methyltransferase M (C5W8B2; by sequence model)
- Escherichia coli (strain B / REL606): rlmM, Ribosomal RNA large subunit methyltransferase M (C6UCT5; by sequence model)
- Escherichia coli (strain K12 / DH10B): rlmM, Ribosomal RNA large subunit methyltransferase M (B1XDL5; by sequence model)
- Escherichia coli (strain K12 / MC4100 / BW2952): rlmM, Ribosomal RNA large subunit methyltransferase M (C4ZZW1; by sequence model)
- Escherichia coli (strain SE11): rlmM, Ribosomal RNA large subunit methyltransferase M (B6I6K4; by sequence model)
- Escherichia coli (strain SMS-3-5 / SECEC): rlmM, Ribosomal RNA large subunit methyltransferase M (B1LR00; by sequence model)
- Escherichia coli (strain UTI89 / UPEC): rlmM, Ribosomal RNA large subunit methyltransferase M (Q1R7N4; by sequence model)
- Escherichia coli O127:H6 (strain E2348/69 / EPEC): rlmM, Ribosomal RNA large subunit methyltransferase M (B7UHM2; by sequence model)
- Escherichia coli O139:H28 (strain E24377A / ETEC): rlmM, Ribosomal RNA large subunit methyltransferase M (A7ZQQ1; by sequence model)
- Escherichia coli O157:H7: rlmM, Ribosomal RNA large subunit methyltransferase M (P0ADR7; by sequence model)
- Escherichia coli O157:H7 (strain EC4115 / EHEC): rlmM, Ribosomal RNA large subunit methyltransferase M (B5Z4C6; by sequence model)
- Escherichia coli O157:H7 (strain TW14359 / EHEC): rlmM, Ribosomal RNA large subunit methyltransferase M (C6USC2; by sequence model)
- Escherichia coli O17:K52:H18 (strain UMN026 / ExPEC): rlmM, Ribosomal RNA large subunit methyltransferase M (B7N740; by sequence model)
- Escherichia coli O1:K1 / APEC: rlmM, Ribosomal RNA large subunit methyltransferase M (A1AEZ3; by sequence model)
- Escherichia coli O45:K1 (strain S88 / ExPEC): rlmM, Ribosomal RNA large subunit methyltransferase M (B7MLC7; by sequence model)
- Escherichia coli O6:H1 (strain CFT073 / ATCC 700928 / UPEC): rlmM, Ribosomal RNA large subunit methyltransferase M (Q8FEE5; by sequence model)
- Escherichia coli O6:K15:H31 (strain 536 / UPEC): rlmM, Ribosomal RNA large subunit methyltransferase M (Q0TE53; by sequence model)
- Escherichia coli O7:K1 (strain IAI39 / ExPEC): rlmM, Ribosomal RNA large subunit methyltransferase M (B7NVV4; by sequence model)
- Escherichia coli O8 (strain IAI1): rlmM, Ribosomal RNA large subunit methyltransferase M (B7LXM2; by sequence model)
- Escherichia coli O81 (strain ED1a): rlmM, Ribosomal RNA large subunit methyltransferase M (B7MYV7; by sequence model)
- Escherichia coli O9:H4 (strain HS): rlmM, Ribosomal RNA large subunit methyltransferase M (A8A3U1; by sequence model)
- Escherichia fergusonii (strain ATCC 35469 / DSM 13698 / CCUG 18766 / IAM 14443 / JCM 21226 / LMG 7866 / NBRC 102419 / NCTC 12128 / CDC 0568-73): rlmM, Ribosomal RNA large subunit methyltransferase M (B7LVW4; by sequence model)
- Haemophilus ducreyi (strain 35000HP / ATCC 700724): rlmM, Ribosomal RNA large subunit methyltransferase M (Q7VLM7; by sequence model)
- Haemophilus influenzae (strain 86-028NP): rlmM, Ribosomal RNA large subunit methyltransferase M (Q4QLA4; by sequence model)
- Haemophilus influenzae (strain ATCC 51907 / DSM 11121 / KW20 / Rd): rlmM, Ribosomal RNA large subunit methyltransferase M (P45100; by sequence model)
- Haemophilus influenzae (strain PittEE): rlmM, Ribosomal RNA large subunit methyltransferase M (A5UCR5; by sequence model)
- Haemophilus influenzae (strain PittGG): rlmM, Ribosomal RNA large subunit methyltransferase M (A5UIV9; by sequence model)
- Hahella chejuensis (strain KCTC 2396): rlmM, Ribosomal RNA large subunit methyltransferase M (Q2SJS1; by sequence model)
- Halorhodospira halophila (strain DSM 244 / SL1) (Ectothiorhodospira halophila (strain DSM 244 / SL1)): rlmM, Ribosomal RNA large subunit methyltransferase M (A1WXL3; by sequence model)
- Histophilus somni (strain 129Pt) (Haemophilus somnus): rlmM, Ribosomal RNA large subunit methyltransferase M (Q0I256; by sequence model)
- Histophilus somni (strain 2336) (Haemophilus somnus): rlmM, Ribosomal RNA large subunit methyltransferase M (B0UVZ4; by sequence model)
- Idiomarina loihiensis (strain ATCC BAA-735 / DSM 15497 / L2-TR): rlmM, Ribosomal RNA large subunit methyltransferase M (Q5QW15; by sequence model)
- Klebsiella pneumoniae subsp. pneumoniae (strain ATCC 700721 / MGH 78578): rlmM, Ribosomal RNA large subunit methyltransferase M (A6TD87; by sequence model)
- Klebsiella variicola (strain 342) (Klebsiella pneumoniae): rlmM, Ribosomal RNA large subunit methyltransferase M (B5XUY0; by sequence model)
- Laribacter hongkongensis (strain HLHK9): rlmM, Ribosomal RNA large subunit methyltransferase M (C1DB52; by sequence model)
- Mannheimia succiniciproducens (strain KCTC 0769BP / MBEL55E): rlmM, Ribosomal RNA large subunit methyltransferase M (Q65U59; by sequence model)
- Marinobacter nauticus (strain ATCC 700491 / DSM 11845 / VT8) (Marinobacter aquaeolei): rlmM, Ribosomal RNA large subunit methyltransferase M (A1U1J4; by sequence model)
- Marinomonas sp. (strain MWYL1): rlmM, Ribosomal RNA large subunit methyltransferase M (A6VWM5; by sequence model)
- Methylococcus capsulatus (strain ATCC 33009 / NCIMB 11132 / Bath): rlmM, Ribosomal RNA large subunit methyltransferase M (Q60CL4; by sequence model)
- Musicola paradisiaca (strain Ech703) (Dickeya paradisiaca) (Dickeya dadantii): rlmM, Ribosomal RNA large subunit methyltransferase M (C6CC07; by sequence model)
- Pasteurella multocida (strain Pm70): rlmM, Ribosomal RNA large subunit methyltransferase M (Q9CN71; by sequence model)
- Pectobacterium atrosepticum (strain SCRI 1043 / ATCC BAA-672) (Erwinia carotovora subsp. atroseptica): rlmM, Ribosomal RNA large subunit methyltransferase M (Q6D8F7; by sequence model)
- Pectobacterium carotovorum subsp. carotovorum (strain PC1): rlmM, Ribosomal RNA large subunit methyltransferase M (C6DAH1; by sequence model)
- Photobacterium profundum (strain SS9): rlmM, Ribosomal RNA large subunit methyltransferase M (Q6LN05; by sequence model)
- Photorhabdus asymbiotica subsp. asymbiotica (strain ATCC 43949 / 3105-77) (Xenorhabdus luminescens (strain 2)): rlmM, Ribosomal RNA large subunit methyltransferase M (C7BKL0; by sequence model)
- Photorhabdus laumondii subsp. laumondii (strain DSM 15139 / CIP 105565 / TT01) (Photorhabdus luminescens subsp. laumondii): rlmM, Ribosomal RNA large subunit methyltransferase M (Q7N8R4; by sequence model)
- Photorhabdus sp. (strain Az29): rlmM, Ribosomal RNA large subunit methyltransferase M (Q6QNZ6; by sequence model)
- Proteus mirabilis (strain HI4320): rlmM, Ribosomal RNA large subunit methyltransferase M (B4F2E7; by sequence model)
- Pseudoalteromonas atlantica (strain T6c / ATCC BAA-1087): rlmM, Ribosomal RNA large subunit methyltransferase M (Q15TS0; by sequence model)
- Pseudoalteromonas translucida (strain TAC 125): rlmM, Ribosomal RNA large subunit methyltransferase M (Q3IKB2; by sequence model)
- Pseudomonas aeruginosa (strain ATCC 15692 / DSM 22644 / CIP 104116 / JCM 14847 / LMG 12228 / 1C / PRS 101 / PAO1): rlmM, Ribosomal RNA large subunit methyltransferase M (Q9I3F4; by sequence model)
- Pseudomonas aeruginosa (strain LESB58): rlmM, Ribosomal RNA large subunit methyltransferase M (B7UVG0; by sequence model)
- Pseudomonas aeruginosa (strain UCBPP-PA14): rlmM, Ribosomal RNA large subunit methyltransferase M (Q02K46; by sequence model)
- Pseudomonas entomophila (strain DSM 28517 / CCUG 61470 / CECT 7985 / L48): rlmM, Ribosomal RNA large subunit methyltransferase M (Q1I7B1; by sequence model)
- Pseudomonas fluorescens (strain ATCC BAA-477 / NRRL B-23932 / Pf-5): rlmM, Ribosomal RNA large subunit methyltransferase M (Q4KFD4; by sequence model)
- Pseudomonas fluorescens (strain Pf0-1): rlmM, Ribosomal RNA large subunit methyltransferase M (Q3K9C8; by sequence model)
- Pseudomonas fluorescens (strain SBW25): rlmM, Ribosomal RNA large subunit methyltransferase M (C3K5G4; by sequence model)
- Pseudomonas paraeruginosa (strain DSM 24068 / PA7) (Pseudomonas aeruginosa (strain PA7)): rlmM, Ribosomal RNA large subunit methyltransferase M (A6V7T6; by sequence model)
- Pseudomonas putida (strain ATCC 47054 / DSM 6125 / CFBP 8728 / NCIMB 11950 / KT2440): rlmM, Ribosomal RNA large subunit methyltransferase M (Q88L23; by sequence model)
- Pseudomonas putida (strain ATCC 700007 / DSM 6899 / JCM 31910 / BCRC 17059 / LMG 24140 / F1): rlmM, Ribosomal RNA large subunit methyltransferase M (A5W6J0; by sequence model)
- Pseudomonas putida (strain GB-1): rlmM, Ribosomal RNA large subunit methyltransferase M (B0KGD7; by sequence model)
- Pseudomonas putida (strain W619): rlmM, Ribosomal RNA large subunit methyltransferase M (B1J5D5; by sequence model)
- Pseudomonas savastanoi pv. phaseolicola (strain 1448A / Race 6) (Pseudomonas syringae pv. phaseolicola (strain 1448A / Race 6)): rlmM, Ribosomal RNA large subunit methyltransferase M (Q48GK0; by sequence model)
- Pseudomonas syringae pv. syringae (strain B728a): rlmM, Ribosomal RNA large subunit methyltransferase M (Q4ZQY7; by sequence model)
- Pseudomonas syringae pv. tomato (strain ATCC BAA-871 / DC3000): rlmM, Ribosomal RNA large subunit methyltransferase M (Q884S1; by sequence model)
- Psychromonas ingrahamii (strain DSM 17664 / CCUG 51855 / 37): rlmM, Ribosomal RNA large subunit methyltransferase M (A1SV95; by sequence model)
- Saccharophagus degradans (strain 2-40 / ATCC 43961 / DSM 17024): rlmM, Ribosomal RNA large subunit methyltransferase M (Q21LL4; by sequence model)
- Salmonella agona (strain SL483): rlmM, Ribosomal RNA large subunit methyltransferase M (B5F4S7; by sequence model)
- Salmonella arizonae (strain ATCC BAA-731 / CDC346-86 / RSK2980): rlmM, Ribosomal RNA large subunit methyltransferase M (A9MSA2; by sequence model)
- Salmonella choleraesuis (strain SC-B67): rlmM, Ribosomal RNA large subunit methyltransferase M (Q57KD6; by sequence model)
- Salmonella dublin (strain CT_02021853): rlmM, Ribosomal RNA large subunit methyltransferase M (B5FTY5; by sequence model)
- Salmonella enteritidis PT4 (strain P125109): rlmM, Ribosomal RNA large subunit methyltransferase M (B5QWR4; by sequence model)
- Salmonella gallinarum (strain 287/91 / NCTC 13346): rlmM, Ribosomal RNA large subunit methyltransferase M (B5RDV8; by sequence model)
- Salmonella heidelberg (strain SL476): rlmM, Ribosomal RNA large subunit methyltransferase M (B4TGN7; by sequence model)
- Salmonella newport (strain SL254): rlmM, Ribosomal RNA large subunit methyltransferase M (B4T4X5; by sequence model)
- Salmonella paratyphi A (strain AKU_12601): rlmM, Ribosomal RNA large subunit methyltransferase M (B5BF35; by sequence model)
- Salmonella paratyphi A (strain ATCC 9150 / SARB42): rlmM, Ribosomal RNA large subunit methyltransferase M (Q5PEK5; by sequence model)
- Salmonella paratyphi B (strain ATCC BAA-1250 / SPB7): rlmM, Ribosomal RNA large subunit methyltransferase M (A9N2J6; by sequence model)
- Salmonella paratyphi C (strain RKS4594): rlmM, Ribosomal RNA large subunit methyltransferase M (C0PXG9; by sequence model)
- Salmonella schwarzengrund (strain CVM19633): rlmM, Ribosomal RNA large subunit methyltransferase M (B4TUK1; by sequence model)
- Salmonella typhi: rlmM, Ribosomal RNA large subunit methyltransferase M (Q8XFI3; by sequence model)
- Salmonella typhimurium (strain LT2 / SGSC1412 / ATCC 700720): rlmM, Ribosomal RNA large subunit methyltransferase M (Q7CPW1; by sequence model)
- Serratia proteamaculans (strain 568): rlmM, Ribosomal RNA large subunit methyltransferase M (A8GIF9; by sequence model)
- Shewanella amazonensis (strain ATCC BAA-1098 / SB2B): rlmM, Ribosomal RNA large subunit methyltransferase M (A1S8C4; by sequence model)
- Shewanella baltica (strain OS155 / ATCC BAA-1091): rlmM, Ribosomal RNA large subunit methyltransferase M (A3D2C2; by sequence model)
- Shewanella baltica (strain OS185): rlmM, Ribosomal RNA large subunit methyltransferase M (A6WL14; by sequence model)
- Shewanella baltica (strain OS195): rlmM, Ribosomal RNA large subunit methyltransferase M (A9KTM5; by sequence model)
- Shewanella baltica (strain OS223): rlmM, Ribosomal RNA large subunit methyltransferase M (B8EAT7; by sequence model)
- Shewanella denitrificans (strain OS217 / ATCC BAA-1090 / DSM 15013): rlmM, Ribosomal RNA large subunit methyltransferase M (Q12L35; by sequence model)
- Shewanella frigidimarina (strain NCIMB 400): rlmM, Ribosomal RNA large subunit methyltransferase M (Q07ZE4; by sequence model)
- Shewanella halifaxensis (strain HAW-EB4): rlmM, Ribosomal RNA large subunit methyltransferase M (B0TPH1; by sequence model)
- Shewanella loihica (strain ATCC BAA-1088 / PV-4): rlmM, Ribosomal RNA large subunit methyltransferase M (A3QGM9; by sequence model)
- Shewanella oneidensis (strain ATCC 700550 / JCM 31522 / CIP 106686 / LMG 19005 / NCIMB 14063 / MR-1): rlmM, Ribosomal RNA large subunit methyltransferase M (Q8EGQ9; by sequence model)
- Shewanella pealeana (strain ATCC 700345 / ANG-SQ1): rlmM, Ribosomal RNA large subunit methyltransferase M (A8H6W1; by sequence model)
- Shewanella putrefaciens (strain CN-32 / ATCC BAA-453): rlmM, Ribosomal RNA large subunit methyltransferase M (A4Y4Y0; by sequence model)
- Shewanella sediminis (strain HAW-EB3): rlmM, Ribosomal RNA large subunit methyltransferase M (A8FYK0; by sequence model)
- Shewanella sp. (strain ANA-3): rlmM, Ribosomal RNA large subunit methyltransferase M (A0KZ99; by sequence model)
- Shewanella sp. (strain MR-4): rlmM, Ribosomal RNA large subunit methyltransferase M (Q0HGM5; by sequence model)
- Shewanella sp. (strain MR-7): rlmM, Ribosomal RNA large subunit methyltransferase M (Q0HSX8; by sequence model)
- Shewanella sp. (strain W3-18-1): rlmM, Ribosomal RNA large subunit methyltransferase M (A1RLU3; by sequence model)
- Shewanella woodyi (strain ATCC 51908 / MS32): rlmM, Ribosomal RNA large subunit methyltransferase M (B1KQX8; by sequence model)
- Shigella boydii serotype 18 (strain CDC 3083-94 / BS512): rlmM, Ribosomal RNA large subunit methyltransferase M (B2TZC9; by sequence model)
- Shigella boydii serotype 4 (strain Sb227): rlmM, Ribosomal RNA large subunit methyltransferase M (Q31XI5; by sequence model)
- Shigella dysenteriae serotype 1 (strain Sd197): rlmM, Ribosomal RNA large subunit methyltransferase M (Q32CB2; by sequence model)
- Shigella flexneri: rlmM, Ribosomal RNA large subunit methyltransferase M (Q83JW6; by sequence model)
- Shigella flexneri serotype 5b (strain 8401): rlmM, Ribosomal RNA large subunit methyltransferase M (Q0T154; by sequence model)
- Shigella sonnei (strain Ss046): rlmM, Ribosomal RNA large subunit methyltransferase M (Q3YY51; by sequence model)
- Sodalis glossinidius (strain morsitans): rlmM, Ribosomal RNA large subunit methyltransferase M (Q2NRJ6; by sequence model)
- Stenotrophomonas maltophilia (strain K279a): rlmM, Ribosomal RNA large subunit methyltransferase M (B2FPH5; by sequence model)
- Stenotrophomonas maltophilia (strain R551-3): rlmM, Ribosomal RNA large subunit methyltransferase M (B4SK51; by sequence model)
- Stutzerimonas stutzeri (strain A1501) (Pseudomonas stutzeri): rlmM, Ribosomal RNA large subunit methyltransferase M (A4VKM0; by sequence model)
- Teredinibacter turnerae (strain ATCC 39867 / T7901): rlmM, Ribosomal RNA large subunit methyltransferase M (C5BR43; by sequence model)
- Thauera aminoaromatica: rlmM, Ribosomal RNA large subunit methyltransferase M (C4ZJM0; by sequence model)
- Tolumonas auensis (strain DSM 9187 / NBRC 110442 / TA 4): rlmM, Ribosomal RNA large subunit methyltransferase M (C4L9Y9; by sequence model)
- Vibrio atlanticus (strain LGP32) (Vibrio splendidus (strain Mel32)): rlmM, Ribosomal RNA large subunit methyltransferase M (B7VJ92; by sequence model)
- Vibrio campbellii (strain ATCC BAA-1116): rlmM, Ribosomal RNA large subunit methyltransferase M (A7N1H7; by sequence model)
- Vibrio parahaemolyticus serotype O3:K6 (strain RIMD 2210633): rlmM, Ribosomal RNA large subunit methyltransferase M (Q87RT2; by sequence model)
- Vibrio vulnificus (strain CMCP6): rlmM, Ribosomal RNA large subunit methyltransferase M (Q8DFB2; by sequence model)
- Vibrio vulnificus (strain YJ016): rlmM, Ribosomal RNA large subunit methyltransferase M (Q7MN36; by sequence model)
- Xanthomonas campestris pv. campestris (strain 8004): rlmM, Ribosomal RNA large subunit methyltransferase M (Q4UR65; by sequence model)
- Xanthomonas campestris pv. campestris (strain ATCC 33913 / DSM 3586 / NCPPB 528 / LMG 568 / P 25): rlmM, Ribosomal RNA large subunit methyltransferase M (Q8PCB8; by sequence model)
- Xanthomonas campestris pv. campestris (strain B100): rlmM, Ribosomal RNA large subunit methyltransferase M (B0RUG0; by sequence model)
- Xanthomonas citri pv. citri (strain 306): rlmM, Ribosomal RNA large subunit methyltransferase M (Q8PNZ9; by sequence model)
- Xanthomonas euvesicatoria pv. vesicatoria (strain 85-10) (Xanthomonas campestris pv. vesicatoria): rlmM, Ribosomal RNA large subunit methyltransferase M (Q3BX58; by sequence model)
- Xanthomonas oryzae pv. oryzae (strain KACC10331 / KXO85): rlmM, Ribosomal RNA large subunit methyltransferase M (Q5GWE6; by sequence model)
- Xanthomonas oryzae pv. oryzae (strain MAFF 311018): rlmM, Ribosomal RNA large subunit methyltransferase M (Q2NZK8; by sequence model)
- Xanthomonas oryzae pv. oryzae (strain PXO99A): rlmM, Ribosomal RNA large subunit methyltransferase M (B2SPV7; by sequence model)
- Xylella fastidiosa (strain 9a5c): rlmM, Ribosomal RNA large subunit methyltransferase M (Q9PFD0; by sequence model)
- Xylella fastidiosa (strain M12): rlmM, Ribosomal RNA large subunit methyltransferase M (B0U5D5; by sequence model)
- Xylella fastidiosa (strain M23): rlmM, Ribosomal RNA large subunit methyltransferase M (B2I9N9; by sequence model)
- Xylella fastidiosa (strain Temecula1 / ATCC 700964): rlmM, Ribosomal RNA large subunit methyltransferase M (Q87AC0; by sequence model)
- Yersinia enterocolitica serotype O:8 / biotype 1B (strain NCTC 13174 / 8081): rlmM, Ribosomal RNA large subunit methyltransferase M (A1JPA5; by sequence model)
- Yersinia pestis: rlmM, Ribosomal RNA large subunit methyltransferase M (Q8ZH78; by sequence model)
- Yersinia pestis (strain Pestoides F): rlmM, Ribosomal RNA large subunit methyltransferase M (A4TLA5; by sequence model)
- Yersinia pestis bv. Antiqua (strain Angola): rlmM, Ribosomal RNA large subunit methyltransferase M (A9R2P6; by sequence model)
- Yersinia pestis bv. Antiqua (strain Antiqua): rlmM, Ribosomal RNA large subunit methyltransferase M (Q1CAQ2; by sequence model)
- Yersinia pestis bv. Antiqua (strain Nepal516): rlmM, Ribosomal RNA large subunit methyltransferase M (Q1CFD2; by sequence model)
- Yersinia pseudotuberculosis serotype I (strain IP32953): rlmM, Ribosomal RNA large subunit methyltransferase M (Q667H7; by sequence model)
- Yersinia pseudotuberculosis serotype IB (strain PB1/+): rlmM, Ribosomal RNA large subunit methyltransferase M (B2JZ47; by sequence model)
- Yersinia pseudotuberculosis serotype O:1b (strain IP 31758): rlmM, Ribosomal RNA large subunit methyltransferase M (A7FFF7; by sequence model)
- Yersinia pseudotuberculosis serotype O:3 (strain YPIII): rlmM, Ribosomal RNA large subunit methyltransferase M (B1JQE8; by sequence model)

Literature: PMID:19400805
